mpdu1b, mannose-P-dolichol utilization defect 1b (Danio rerio)
============================================================

Lipid-related gene in the LIPID MAPS Proteome Database (LMP011796). Gene ID 415220. UniProt Q6IQH2.

Synonyms: fb18d03; zgc:86765; wu:fb18d03
Reactome pathways: Asparagine N-linked glycosylation; Biosynthesis of the N-glycan precursor (dolichol lipid-linked oligosaccharide, LLO) and transfer to a nascent protein; Metabolism of proteins; Post-translational protein modification
Domains: Mannose-P-dolichol utilization defect 1 protein; PQ-loop repeat